Glyoxylate/hydroxypyruvate reductase B (ghrB, PA2263); also called 2-ketoaldonate reductase, 2-ketogluconate reductase, 2KR

Organism: Pseudomonas aeruginosa PAO1
Location: Cytoplasm (Probable)
General function: Involved in oxidoreductase activity, acting on the CH-OH group of donors, NAD or NADP as acceptor
Specific function: Catalyzes the NADPH-dependent reduction of glyoxylate and hydroxypyruvate into glycolate and glycerate, respectively. Can also reduce 2,5-diketo-D-gluconate (25DKG) to 5-keto-D- gluconate (5KDG), 2-keto-D-gluconate (2KDG) to D-gluconate, and 2- keto-L-gulonate (2KLG) to L-idonate (IA), but it is not its physiological function. Inactive towards 2-oxoglutarate, oxaloacetate, pyruvate, 5-keto-D-gluconate, D-fructose and L- sorbose. Activity with NAD is very low

Reactions:
2-Keto-L-gluconate + Hydrogen ion + NADPH + 2-Dehydro-D-gluconate => NADP + L-Idonate
2 -Dehydro-L-gulonate + Hydrogen ion + NADH => Gluconic acid + NAD
2 -Dehydro-L-gulonate + Hydrogen ion + NADH => D-Galactonate + NAD
2 -Dehydro-L-gulonate + Hydrogen ion + NADPH => Gluconic acid + NADP
2 -Dehydro-L-gulonate + Hydrogen ion + NADPH => D-Galactonate + NADP

Metabolites:
2,5-Diketo-D-gluconate; 2-Dehydro-D-gluconate; 5-Keto-D-gluconate; D-Galactonate; Gluconic acid; Glyceric acid; Glycolic acid; Glyoxylic acid; Hydrogen ion; Hydroxypyruvic acid; L-Idonate; NAD; NADH; NADP; NADPH

Gene Ontology:
Function: binding; catalytic activity; cofactor binding; NAD or NADH binding; nucleotide binding; oxidoreductase activity; oxidoreductase activity, acting on CH-OH group of donors; oxidoreductase activity, acting on the CH-OH group of donors, NAD or NADP as acceptor
Process: metabolic process